Galactose metabolism in Acetobacter fabarum
Subsystem of Ankrah2021 - Genome scale metabolic model of Drosophila gut microbe Acetobacter fabarum (BioModels MODEL2002040002), a genome-scale metabolic model of Acetobacter fabarum. It holds 4 reactions and 3 genes.

1. UTP-glucose-1-phosphate uridylyltransferase (irreversible), EC 2.7.7.9
   D-Glucose 1-phosphate + H+ + UTP -> Diphosphate + UDP glucose  (cytoplasm)
   Genes: HK20_01025

2. UDPglucose 4-epimerase, EC 5.1.3.2
   UDP glucose <-> UDPgalactose  (cytoplasm)
   Genes: HK20_07775

3. UDPgalactopyranose mutase, EC 5.4.99.9
   UDPgalactose -> UDP-D-galacto-1,4-furanose  (cytoplasm)
   Genes: HK20_07800

4. UDP N acetylglucosamine 4 epimerase, EC 5.1.3.2
   UDP-N-acetyl-D-glucosamine <-> UDP-N-acetyl-D-galactosamine  (cytoplasm)
   Genes: HK20_07775